Subunit: GTF2E1
Organism: Homo sapiens

Complexes listed under this subunit:
- TFIIE: GTF2E1, GTF2E2 [CORUM, Compleat, ComplexPortal, Havugimana2012, PDB, SIGNOR, hu.MAP2; PMID 14755292, 1429681, 9836642, 27639436; PDB:5gpy]